CytR DNA-binding transcriptional repressor (HTH-type transcriptional repressor CytR, cytR, UniProt P0ACN7)

Organism: Escherichia coli K-12
Cofactors: Cytidine

Function
This protein negatively controls the transcription initiation of genes such as deoCABD, udp, and cdd encoding catabolizing enzymes and nupC, nupG, and tsx encoding transporting and pore-forming proteins. Binds cytidine and adenosine as effectors.

Reactions it takes part in
CytR + Cytidine => CytR DNA-binding transcriptional repressor